Tryptophan catabolism
Signed pathway graph from Reactome. Organism: Homo sapiens.

O2 activates or gives rise to (+) 2-Amino-3-carboxymuconate semialdehyde; 3-Hydroxy-L-kynurenine; H2O; TPN; Formylkynurenine
DPN activates or gives rise to (+) 2-Aminomuconate; H+; NADH
TPNH activates or gives rise to (+) 3-Hydroxy-L-kynurenine; H2O; TPN
2-amino-3-carboxymuconate-6-semialdehyde decarboxylase homodimer activates or gives rise to (+) CO2
3-hydroxyanthranilate oxygenase holoenzyme activates or gives rise to (+) 2-Amino-3-carboxymuconate semialdehyde
AFMID activates or gives rise to (+) L-Kynurenine
KMO activates or gives rise to (+) TPN
L-Tryptophan activates or gives rise to (+) Formylkynurenine
kynureninase holoenzyme dimer activates or gives rise to (+) L-Alanine
tryptophan 2,3-dioxygenase tetramer activates or gives rise to (+) Formylkynurenine
Formylkynurenine activates or gives rise to (+) Formate; L-Kynurenine
2-Aminomuconate semialdehyde activates or gives rise to (+) 2-Aminomuconate; H+; NADH
H+ activates or gives rise to (+) 3-Hydroxy-L-kynurenine; H2O; TPN
H2O activates or gives rise to (+) 3-Hydroxyanthranilate; L-Alanine; Formate; L-Kynurenine
L-Kynurenine activates or gives rise to (+) 3-Hydroxy-L-kynurenine; H2O; TPN
3-Hydroxy-L-kynurenine activates or gives rise to (+) 3-Hydroxyanthranilate; L-Alanine
3-Hydroxyanthranilate activates or gives rise to (+) 2-Amino-3-carboxymuconate semialdehyde
2-Amino-3-carboxymuconate semialdehyde activates or gives rise to (+) 2-Aminomuconate semialdehyde; CO2

Genes (2): AFMID, KMO